Apoptosis induced by coptisine via the induction of ROS-mediated JNK pathway in human HCC Hep3B cells
Induction of Apoptosis by Coptisine in Hep3B Hepatocellular Carcinoma Cells through Activation of the ROS-Mediated JNK Signaling Pathway. So Young Kim, et al. Int J Mol Sci. 2020 Aug;21(15):5502. PMC7432186, F8

Schematic overview of apoptosis induced by coptisine via the induction of ROS-mediated JNK pathway in human HCC Hep3B cells.
